Kinetic measurements of one enzymatic reaction
Arabidopsis thaliana: With NAD(+) or NADP(+) as acceptor (EC 1.1.1), AKR4C8 (O80944). Source: Characterization of two novel aldo-keto reductases from Arabidopsis: expression patterns, broad substrate specificity, and an open active-site structure suggest a role in toxicant metabolism following stress (PMID 19616008).
  - forward direction
Arabidopsis thaliana: With NAD(+) or NADP(+) as acceptor (EC 1.1.1), AKR4C9 (Q0PGJ6). Source: Characterization of two novel aldo-keto reductases from Arabidopsis: expression patterns, broad substrate specificity, and an open active-site structure suggest a role in toxicant metabolism following stress (PMID 19616008).
  - forward direction; rate law Michaelis-Menten; recombinant; pH 7, 25 °C; kcat/Km(4-Hydroxy-2-nonenal) 900 M^-1 s^-1, concentration(NADPH) 0.00015 M, Km(4-Hydroxy-2-nonenal) 4e-06 ± 5.6e-07 M, kcat 3.6 ± 0.8 s^-1
Homo sapiens: aldehyde reductase (EC 1.1.1.21).
  - forward direction; rate law Sequential ordered Bi Bi; recombinant; pH 7, 25 °C; kcat/Km(4-Hydroxy-2-nonenal) 7.667e+04 M^-1 s^-1, kcat 1.7 s^-1, concentration(NADPH) 0.0001 M, Km(4-Hydroxy-2-nonenal) 2.2e-05 M
Homo sapiens: aldehyde reductase (EC 1.1.1.21), AKR1B1 (P15121). Source: Aldose Reductase Differential Inhibitors in Green Tea (PMID 32640594).
  - forward direction; inhibited by Epigallocatechin 3-gallate; concentration(4-Hydroxy-2-nonenal) 3e-05 M, IC50(Epigallocatechin 3-gallate) 0.000709 M, concentration(NADPH) 0.00018 M, concentration(Enzyme) 1.9e-07 katal l^-1
  - forward direction; inhibited by Gallate; concentration(Enzyme) 1.9e-07 katal l^-1, concentration(4-Hydroxy-2-nonenal) 3e-05 M, IC50(Gallic acid) 0.000586 M, concentration(NADPH) 0.00018 M
  - forward direction; inhibited by Epigallocatechin 3-gallate; rate law Uncompetitive inhibition; recombinant; 37 °C; concentration(NADPH) 0.00018 M, concentration(4-Hydroxy-2-nonenal) 3e-05 to 0.0001 M, concentration(Epigallocatechin 3-gallate) 9e-05 to 0.00044 M, Ki(Epigallocatechin 3-gallate) 0.000116 ± 1.1e-05 M, concentration(unknown compound) 1.9e-10 katal
  - forward direction; inhibited by Gallate; rate law Uncompetitive inhibition; recombinant; 37 °C; concentration(NADPH) 0.00018 M, Ki(Gallate) 0.000253 ± 2.3e-05 M, concentration(unknown compound) 1.9e-07 katal l^-1, concentration(4-Hydroxy-2-nonenal) 3e-05 to 0.0001 M, concentration(Gallate) 9e-05 to 0.00044 M
  - forward direction; inhibited by (-)-Epigallocatechin; rate law Inhibition; recombinant; 37 °C; concentration(4-Hydroxy-2-nonenal) 3e-05 to 0.0001 M, concentration(unknown compound) 1.9e-07 katal l^-1, concentration((-)-Epigallocatechin) 9e-05 to 0.00044 M, Ki((-)-Epigallocatechin) 0.001682 ± 0.000289 M, Ki((-)-Epigallocatechin) 0.000686 ± 6.3e-05 M, concentration(NADPH) 0.00018 M

Reaction: H+ + NADPH + 4-Hydroxy-2-nonenal <-> NADP+ + 4-Hydroxynonenol (SABIO-RK)